Reaction: FADH2 + O2 + 2,4,5-trichlorophenol = FAD + 2,5-dichlorohydroquinone + chloride + H2O
Not balanced or not checked.

The same reaction in each source database:
- ModelSEED: O2 + 2 H+ + FADH2 + 2,4,5-Trichlorophenol = H2O + FAD + Cl- + 2,5-Dichlorohydroquinone

Names: 2,4,5-trichlorophenol monooxygenase; RXN-10134.c
EC numbers: 1.14.14.-
Source identifiers: ModelSEED rxn20878
MetaNetX MNXR175755
